Caption: Schematic model of the regulation of glycolysis during sequential stages of HIV‐1 infection and of its potential therapeutic targeting (created with BioRender). Uninfected cells become susceptible to HIV‐1 infection upon activation by upregulating a number of metabolic pathways including glycolysis (Valle‐Casuso et al, ). During productive HIV‐1 infection, glycolysis is progressively downregulated, a process which is in part compensated by reliance on the parallel pentose phosphate pathway. Latent HIV‐1 infection can ensue either spontaneously, leading to further glycolysis downregulation, or be induced by agents such as dexamethasone (DEXA), which can directly inhibit glycolysis. During latency, the pentose phosphate pathway remains active and fuels, through NADPH activity, regeneration of the two main antioxidant molecules, i.e., Trx and GSH. Reversion to a productively infected state is accompanied by partial reactivation of the glycolytic pathway. Blocking Trx and GSH inhibits downstream effects of NADPH without restoring glycolytic activity, thus favoring death of latently infected cells. TrxR = thioredoxin reductase; GCLC = glutamate‐cysteine ligase; GSSG = oxidized GSH.
Paper: Glycolysis downregulation is a hallmark of HIV‐1 latency and sensitizes infected cells to oxidative stress. Iart Luca Shytaj, et al. EMBO Mol Med. 2021 Aug 9;13(8):e13901. PMC8350904, F6
Pathway figure: Glycolysis downregulation is a hallmark of HIV‐1 latency and sensitizes infected cells to oxidative stress
